Reactions with no subsystem in Escherichia coli ABU 83972
Subsystem of iECABU_c1320, a genome-scale metabolic model of Escherichia coli ABU 83972. It holds 17 reactions and 26 genes.

1. 6 deoxy 5 ketofructose 1 phosphate synthase 2 (from fdp) (DKFPS2), EC 2.2.1.11
   D-Fructose 1,6-bisphosphate + Methylglyoxal -> 6-deoxy-5-ketofructose 1-phosphate + Glyceraldehyde 3-phosphate  (cytosol)
   Genes: fbp2
   Rhea 31912, 31914; KEGG R10049; MetaNetX MNXR97488

2. Nucleoside-triphosphatase (UTP) (NTP7), EC 3.6.1.39, 3.6.1.5, 3.1.3.2, 3.6.1.15
   H2O + UTP -> H+ + Phosphate + UDP  (cytosol)
   Genes: ntpd2
   KEGG R00159; MetaNetX MNXR101933

3. LPS heptose kinase II (LPS core synthesis) (HEPK2)
   ATP + Heptosyl-phospho-heptosyl-heptosyl-kdo2-lipidA -> ADP + H+ + Phospho-heptosyl-phospho-heptosyl-heptosyl-kdo2-lipidA  (cytosol)
   Genes: rfaY
   MetaNetX MNXR138512

4. Glucosyltransferase II (LPS core synthesis) (GLCTR2)
   Galactosyl-glucosyl-inner core oligosaccharide lipid A + UDPglucose -> Glucosyl-galactosyl-glucosyl-inner core oligosaccharide lipid A + H+ + UDP  (cytosol)
   Genes: rfaI
   MetaNetX MNXR143138

5. Glucosyltransferase III (LPS core synthesis) (GLCTR3)
   Glucosyl-galactosyl-glucosyl-inner core oligosaccharide lipid A + UDPglucose -> Glucosyl-glucosyl-galactosyl-glucosyl-inner core oligosaccharide lipid A + H+ + UDP  (cytosol)
   Genes: ECABU_c40650
   MetaNetX MNXR143139

6. L-sorbosone dehydrogenase (SBDH)
   NADP+ + D-Sorbitol 6-phosphate -> H+ + NADPH + Sorbose 1-phosphate  (cytosol)
   Genes: ECABU_c45380
   MetaNetX MNXR104278

7. Nicotinate D-ribonucleotide synthase (ATP) (NICRNS), EC 2.7.1.173
   ATP + Nicotinate D-ribonucleoside -> ADP + H+ + Nicotinate D-ribonucleotide  (cytosol)
   Genes: ECABU_c44500 or ECABU_c44520 or ECABU_c44490
   Rhea 25571, 25570; KEGG R03347; MetaNetX MNXR101960

8. URFGTT, EC 2.1.1.163, 2.1.1.201
   2-Octaprenyl-6-methoxy-1,4-benzoquinone + S-Adenosyl-L-methionine -> 2-Octaprenyl-3-methyl-6-methoxy-1,4-benzoquinone + S-Adenosyl-L-homocysteine + H+  (cytosol)
   Genes: ubiE [ECABU_c43370]
   Rhea 26464, 26463; KEGG R04990; MetaNetX MNXR105158

9. Arabino-3-hexulose-6-P Isomerase (AH6PI)
   Arabino-3-hexulose-6-P -> D-Fructose 6-phosphate  (cytosol)
   Genes: ECABU_c43160
   MetaNetX MNXR95621

10. Nicotinamide ribonucleotide phosphohydrolase (NMNHYD), EC 3.1.3.5, 3.1.3.-
   H2O + NMN -> Phosphate + N Ribosylnicotinamide  (cytosol)
   Genes: ECABU_c44500 or ECABU_c44520 or ECABU_c44490
   Rhea 30816, 30818; KEGG R02323; MetaNetX MNXR101970

11. 3-hydroxyisobutyryl-CoA hydrolase (3HBCOAHL), EC 3.1.2.4
   (S)-3-Hydroxyisobutyryl-CoA + H2O -> 3-Hydroxy-2-methylpropanoate + CoA + H+  (cytosol)
   Genes: ECABU_c47720 or ECABU_c45770
   MetaNetX MNXR137943

12. (S)-Malate:(acceptor) oxidoreductase (DMALRED), EC 1.1.5.4
   FAD + L-Malate -> FADH2 + Oxaloacetate  (cytosol)
   Genes: mqo [ECABU_c25450]
   Rhea 31291, 31292; KEGG R01257; MetaNetX MNXR97508

13. S-adenosylmethione:2-demethylmenaquinone methyltransferase (AMMQT8_2)
   2-Demethylmenaquinone 8 + S-Adenosyl-L-methionine -> S-Adenosyl-L-homocysteine + H+ + Menaquinone 8  (cytosol)
   Genes: ubiE [ECABU_c43370]
   MetaNetX MNXR95823

14. Pyruvate dehydrogenase (dihydrolipoamide dehydrogenase) reversible (PDHcr), EC 1.8.1.4
   Dihydrolipoamide C8H17NOS2 + NAD+ -> H+ + Lipoamide C8H15NOS2 + NADH  (cytosol)
   Genes: ECABU_c45880
   Rhea 33059, 33060; KEGG R01698; MetaNetX MNXR100066

15. Cellobiose transport via PEP:Pyr PTS (CELLBpts_1)
   Cellobiose [extracellular space] + Phosphoenolpyruvate [cytosol] -> 6-Phospho-beta-D-glucosyl-(1,4)-D-glucose [cytosol] + Pyruvate [periplasm]
   Genes: ECABU_c17630
   MetaNetX MNXR96589

16. Diguanylate cyclase (DGUNC)
   2 GTP -> Cyclic diguanosine monophosphate + 2 Diphosphate  (cytosol)
   Genes: dgc6 or dgc1 or dgc2 or dgc7 or yedQ [ECABU_c22160] or dgc3 or dgc4 or dgc5
   MetaNetX MNXR97353

17. 2,3-dehydroadipyl-CoA hydratase (DHACOAH), EC 4.2.1.17
   2,3-dehydroadipyl-CoA + H2O -> (3S)-3-Hydroxyadipyl-CoA  (cytosol)
   Genes: fadB [ECABU_c43480] or fadJ [ECABU_c26730]
   Rhea 34864, 34866; MetaNetX MNXR97357